Curated chemical-gene interactions, Comparative Toxicogenomics Database
Organism: Rattus norvegicus

The compound results in increased expression of protein:
- Hmox1 (PMID 27166148)

Interactions in context:
- the compound inhibits the reaction [lead nitrate results in decreased activity of CAT protein] (PMID 24987671)
- the compound inhibits the reaction [lead nitrate results in increased expression of GFAP mRNA] (PMID 24987671)
- the compound inhibits the reaction [lead nitrate results in increased expression of GFAP protein] (PMID 24987671)
- the compound inhibits the reaction [lead nitrate results in increased expression of HSPA2 mRNA] (PMID 24987671)
- the compound inhibits the reaction [lead nitrate results in increased expression of HSPA9 mRNA] (PMID 24987671)
- the compound inhibits the reaction [lead nitrate results in increased expression of HSPA9 protein] (PMID 24987671)
- the compound inhibits the reaction [lead nitrate results in decreased expression of NCAM1 mRNA] (PMID 24987671)
- the compound inhibits the reaction [lead nitrate results in decreased expression of NCAM1 protein] (PMID 24987671)
- the compound results in increased expression of and results in increased activity of NFE2L2 protein (PMID 27166148)
- the compound inhibits the reaction [lead nitrate results in decreased activity of SOD1 protein] (PMID 24987671)

Effects on cell and tissue processes:
- the compound inhibits the reaction [lead nitrate results in increased lipid oxidation], in Kidney (PMID 24987671)
- the compound inhibits the reaction [lead nitrate results in increased lipid oxidation], in Liver (PMID 24987671)
- the compound inhibits the reaction [lead nitrate results in increased lipid oxidation], in Hippocampus (PMID 24987671)
- the compound inhibits the reaction [lead nitrate results in increased lipid oxidation], in Hypothalamus (PMID 24987671)
- the compound inhibits the reaction [lead nitrate results in increased lipid oxidation], in Neocortex (PMID 24987671)
- the compound inhibits the reaction [lead nitrate results in increased positive regulation of cell death], in Neuroglia, Cell Line, Tumor (PMID 24987671)
- the compound results in increased positive regulation of glial cell differentiation, in Cell Line, Tumor (PMID 22096544)
- the compound inhibits the reaction [Lipopolysaccharides results in increased positive regulation of NF-kappaB transcription factor activity], in Astrocytes, Cell Line (PMID 27166148)

Compound: Ashwagandha (MeSH C030693)
